Reaction: diphosphate + glycyl-5'-AMP = H(+) + glycine + ATP
Mass and charge balanced.
Compounds:
- diphosphate (MNXM11; chebi:33019), HO7P2, charge -3, SMILES [H]OP(=O)([O-])OP(=O)([O-])[O-]
- glycyl-5'-AMP (MNXM18249; chebi:42626), C12H17N6O8P, charge 0, SMILES NC1=NC=NC2=C1N=CN2[C@@H]1O[C@H](COP(=O)([O-])OC(=O)C[NH3+])[C@@H](O)[C@H]1O
- H(+) (MNXM1; mnx:PROTON), H, charge 1, SMILES [H+]
- glycine (MNXM29; chebi:57305), C2H5NO2, charge 0, SMILES [NH3+]CC(=O)[O-]
- ATP (MNXM3; chebi:30616), C10H12N5O13P3, charge -4, SMILES NC1=NC=NC2=C1N=CN2[C@@H]1O[C@H](COP(=O)([O-])OP(=O)([O-])OP(=O)([O-])[O-])[C@@H](O)[C@H]1O

The same reaction in each source database:
- KEGG: ATP + Glycine <=> Diphosphate + Glycyl-AMP
- MetaCyc: glycine + ATP => (glycyl)adenylate + diphosphate
- Rhea: glycine + ATP + H(+) = glycyl-5'-AMP + diphosphate
- SABIO-RK: ATP + Glycine = Diphosphate + Glycyl-AMP
- ModelSEED: ATP + Glycine = PPi + glycyl-AMP

Names: RXN-9376.c; glyine--[glycyl-carrier protein] ligase; amino acid--[acyl-carrier-protein] ligase
EC numbers: 6.2.1.66 (glyine--[glycyl-carrier protein] ligase); 6.2.1.n2 (amino acid--[acyl-carrier-protein] ligase)
Source identifiers: KEGG R12721, MetaCyc RXN-9376, Rhea 33407, SABIO-RK 13188, ModelSEED rxn25528
MetaNetX MNXR122786
